Jerby2010_Liver_Metabolism (BioModels MODEL1009150002): Reactions with no subsystem
Organism: an unnamed organism
247 reactions.

- glycogen, structure 2 (glycogenin-1,6-{7[1,4-Glc], 4[1,4-Glc]}) ⇌ 13-cis-retnglc in the extracellular. glycogen, structure 2 (glycogenin-1,6-{7[1,4-Glc], 4[1,4-Glc]}) exchange, no gene assigned.
- tetracosatetraenoic acid n-6 ⇌ 1 acyl phosphoglycerol in the extracellular. tetracosatetraenoic acid n-6 exchange, no gene assigned.
- docosa-4,7,10,13,16-pentaenoic acid (n-6) ⇌ 1 Methylnicotinamide C7H9N2O in the extracellular. docosa-4,7,10,13,16-pentaenoic acid (n-6) exchange, no gene assigned.
- 7-alpha,27-Dihydroxycholesterol ⇌ 2,4 dihydroxy nitrophenol in the extracellular. 7-alpha,27-Dihydroxycholesterol exchange, no gene assigned.
- Pyridoxine ⇌ 2-Methylcitrate in the extracellular. Pyridoxine exchange, no gene assigned.
- taurocholic acid ⇌ 3,4-Dihydroxyphenylethyleneglycol in the extracellular. Taurocholic acid exchange, no gene assigned.
- myo-Inositol ⇌ 3aib in the extracellular. myo-Inositol exchange, no gene assigned.
- Vitamin D3 ⇌ 3-Methylimidazoleacetic acid in the extracellular. Vitamin D3 exchange, no gene assigned.
- dihomo-gamma-linolenic acid (n-6) ⇌ 4hdebrisoquine c in the extracellular. dihomo-gamma-linolenic acid (n-6) exchange, no gene assigned.
- hexacosanoate (n-C26:0) ⇌ 4-Hydroxyphenylacetate in the extracellular. hexacosanoate (n-C26:0) exchange, no gene assigned.
- L-Arginine ⇌ 4mtolbutamide c in the extracellular. L-Arginine exchange, no gene assigned.
- keratan sulfate I ⇌ 4nph in the extracellular. keratan sulfate I exchange, no gene assigned.
- hydroxylated ebastine ⇌ 4-Nitrophenyl sulfate in the extracellular. hydroxylated ebastine exchange, no gene assigned.
- Superoxide anion ⇌ 4-Pyridoxate in the extracellular. Superoxide anion exchange, no gene assigned.
- Debrisoquine c ⇌ 5dhf in the extracellular. debrisoquine exchange, no gene assigned.
- Ethanol ⇌ 5-Formyltetrahydrofolate in the extracellular. Ethanol exchange, no gene assigned.
- Sphingosine 1-phosphate ⇌ 5homeprazole c in the extracellular. Sphingosine 1-phosphate exchange, no gene assigned.
- Deoxyadenosine ⇌ 5-Methyltetrahydrofolate in the extracellular. Deoxyadenosine exchange, no gene assigned.
- lysophosphatidylcholine (homo sapiens) ⇌ 5thf in the extracellular. lysophosphatidylcholine (homo sapiens) exchange, no gene assigned.
- Estrone 3-sulfate ⇌ Lcystin in the extracellular. Estrone 3-sulfate exchange, no gene assigned.
- 13-cis-retinoyl glucuronide ⇌ R total 2 position in the extracellular. 13-cis-retinoyl glucuronide exchange, no gene assigned.
- Metanephrine ⇌ R total 3 position in the extracellular. Metanephrine exchange, no gene assigned.
- Coumarin; 2H-1-Benzopyran-2-one ⇌ Rtotal c in the extracellular. coumarin exchange, no gene assigned.
- paclitaxel ⇌ abt in the extracellular. paclitaxel exchange, no gene assigned.
- dTTP [mitochondrion] → ac [extracellular]. dTTP demand, no gene assigned.
- estrone glucuronide ⇌ acac in the extracellular. estrone glucuronide exchange, no gene assigned.
- Thiamin ⇌ Acetaldehyde in the extracellular. Thiamin exchange, no gene assigned.
- D-Mannose ⇌ Acetone in the extracellular. D-Mannose exchange, no gene assigned.
- Pyridoxamine ⇌ ach in the extracellular. Pyridoxamine exchange, no gene assigned.
- Reduced glutathione ⇌ ade in the extracellular. Reduced glutathione exchange, no gene assigned.
- D-Fructose ⇌ ADP C10H12N5O10P2 in the extracellular. D-Fructose exchange, no gene assigned.
- 4-Hydroxyphenylacetate ⇌ ADPribose 2'-phosphate in the extracellular. 4-Hydroxyphenylacetate exchange, no gene assigned.
- Thiosulfate ⇌ ADPribose C15H21N5O14P2 in the extracellular. Thiosulfate exchange, no gene assigned.
- starch, structure 1 (1,6-{7[1,4-Glc], 4[1,4-Glc]}) ⇌ adrn in the extracellular. starch, structure 1 (1,6-{7[1,4-Glc], 4[1,4-Glc]}) exchange, no gene assigned.
- Ammonium ⇌ Adrenaline in the extracellular. Ammonia exchange, no gene assigned.
- linoleic acid (all cis C18:2) n-6 ⇌ Aflatoxin c in the extracellular. linoleic acid (all cis C18:2) exchange, no gene assigned.
- starch, structure 2 (1,6-{2[1,4-Glc], [1,4-Glc]}) ⇌ 1-alkyl 2-lysoglycerol 3-phosphocholine in the extracellular. starch, structure 2 (1,6-{2[1,4-Glc], [1,4-Glc]}) exchange, no gene assigned.
- R total 3 position ⇌ ala-D in the extracellular. R total 3 position exchange, no gene assigned.
- alpha-N-Phenylacetyl-L-glutamine ⇌ ala-L in the extracellular. alpha-N-Phenylacetyl-L-glutamine exchange, no gene assigned.
- Bilirubin monoglucuronide ⇌ Antipyrene c in the extracellular. Bilirubin monoglucuronide exchange, no gene assigned.
- UTP ⇌ Arachidic acid in the extracellular. UTP exchange, no gene assigned.
- heptadecanoate ⇌ Arachidonic acid in the extracellular. heptadecanoate exchange, no gene assigned.
- Adrenaline ⇌ arg-L in the extracellular. Adrenaline exchange, no gene assigned.
- naphthalene epoxide ⇌ ascb-L in the extracellular. naphthalene epoxide exchange, no gene assigned.
- sphingosylphosphorylcholine (homo sapiens) ⇌ asn-L in the extracellular. sphingosylphosphorylcholine (homo sapiens) exchange, no gene assigned.
- hyaluronan biosynthesis, precursor 1 ⇌ asp-L in the extracellular. hyaluronan biosynthesis, precursor 1 exchange, no gene assigned.
- 1-alkyl 2-acteylglycerol 3-phosphocholine (homo sapiens) ⇌ ATP C10H12N5O13P3 in the extracellular. 1-alkyl 2-acteylglycerol 3-phosphocholine (homo sapiens) exchange, no gene assigned.
- gamma-linolenic acid ⇌ Alpha-Tocopherol in the extracellular. gamma-linolenic acid exchange, no gene assigned.
- Choline ⇌ Alpha-Tocopherol in the extracellular. Choline exchange, no gene assigned.
- Serotonin ⇌ bhb in the extracellular. Serotonin exchange, no gene assigned.
- D-Lactate ⇌ Bilirubin monoglucuronide in the extracellular. D-lactate exchange, no gene assigned.
- 5 hydroxy omeprazole ⇌ Bilirubin cytosol in the extracellular. 5 hydroxy omeprazole exchange, no gene assigned.
- 3-Methylimidazoleacetic acid ⇌ Biocyt c in the extracellular. 3-Methylimidazoleacetic acid exchange, no gene assigned.
- Retinoate ⇌ btn in the extracellular. Retinoate exchange, no gene assigned.
- (R)-3-Hydroxybutanoate ⇌ Butyrate (n-C4:0) in the extracellular. (R)-3-Hydroxybutanoate transport via H+ symport, no gene assigned.
- Uridine ⇌ caro in the extracellular. Uridine exchange, no gene assigned.
- Nitric oxide ⇌ (-)-trans-carveol in the extracellular. Nitric oxide exchange, no gene assigned.
- L-Leucine ⇌ chol in the extracellular. L-Leucine exchange, no gene assigned.
- ADP ⇌ Chsterol c in the extracellular. adp exchange, no gene assigned.
- clupanodonic acid ⇌ Clupanodonic acid in the extracellular. clupanodonic acid (docosapentaenoic (n-3)) exchange, no gene assigned.
- L-Lactate ⇌ CMP C9H12N3O8P in the extracellular. L-Lactate exchange, no gene assigned.
- Deoxycytidine ⇌ CO2 in the extracellular. Deoxycytidine exchange, no gene assigned.
- D-Glucose ⇌ Carbon monoxide in the extracellular. D-Glucose exchange, no gene assigned.
- glycochenodeoxycholate ⇌ Coumarin; 2H-1-Benzopyran-2-one in the extracellular. glycochenodeoxycholate exchange, no gene assigned.
- L-Phenylalanine ⇌ Creatine cytosol in the extracellular. L-Phenylalanine exchange, no gene assigned.
- CO2 ⇌ Cervonic acid, C22:6 n-3 in the extracellular. CO2 exchange, no gene assigned.
- keratan sulfate I, degradation product 1 ⇌ cyan in the extracellular. keratan sulfate I, degradation product 1 exchange, no gene assigned.
- Acetate ⇌ cys-L in the extracellular. Acetate exchange, no gene assigned.
- 2,4 dihydroxy nitrophenol ⇌ dad-2 in the extracellular. 2,4 dihydroxy nitrophenol exchange, no gene assigned.
- L-Cystine ⇌ DATP C10H12N5O12P3 in the extracellular. L-Cystine exchange, no gene assigned.
- 4-Nitrophenol ⇌ DATP C10H12N5O12P3 in the extracellular. 4-Nitrophenol exchange, no gene assigned.
- pentaglutamyl folate (DHF) ⇌ Docosa-4,7,10,13,16-pentaenoic acid (n-6) in the extracellular. pentaglutamyl folate (DHF) exchange, no gene assigned.
- 2-Methylcitrate ⇌ DCTP C9H12N3O13P3 in the extracellular. 2-Methylcitrate exchange, no gene assigned.
- Urea ⇌ dcyt in the extracellular. Urea exchange, no gene assigned.
- Methanol ⇌ Debrisoquine c in the extracellular. methanol exchange, no gene assigned.
- arachidonic acid ⇌ Chenodeoxyglycocholate in the extracellular. nC20:4 exchange, no gene assigned.
- Biotin ⇌ DGTP C10H12N5O13P3 in the extracellular. Biotin exchange, no gene assigned.
- Nicotinamide adenine dinucleotide phosphate ⇌ Dehydroascorbate in the extracellular. Nicotinamide adenine dinucleotide phosphate exchange, no gene assigned.
- L-Cysteine ⇌ dhf in the extracellular. L-Cysteine exchange, no gene assigned.
- de-Fuc form of PA6 ⇌ din in the extracellular. de-Fuc form of PA6 exchange, no gene assigned.
- octadecenoate (n-C18:1) ⇌ Dihomo-gamma-linolenic acid (n-6) in the extracellular. octadecenoate (n-C18:1) exchange, no gene assigned.
- 2-keto-3-deoxy-D-glycero-D-galactononic acid [cytoplasm] → Dmantipyrine c [extracellular]. DM kdn(c), no gene assigned.
- triacylglycerol (homo sapiens) ⇌ Dopamine 3-O-sulfate in the extracellular. triacylglycerol (homo sapiens) exchange, no gene assigned.
- 4 hydroxy tolbutamide ⇌ Deoxyribose C5H10O4 in the extracellular. 4 hydroxy tolbutamide exchange, no gene assigned.
- Chenodeoxyglycocholate ⇌ DTTP C10H13N2O14P3 in the extracellular. Chenodeoxyglycocholate exchange, no gene assigned.
- demethylated antipyrine ⇌ 8,9 epxoy aflatoxin B1 in the extracellular. demethylated antipyrine exchange, no gene assigned.
- vaccenic acid ⇌ Ebastine c in the extracellular. vaccenic acid exchange, no gene assigned.
- L-Glutamine ⇌ Hydroxylated ebastine in the extracellular. L-Glutamine exchange, no gene assigned.
- taurochenodeoxycholate ⇌ Eicosatetranoic acid in the extracellular. taurochenodeoxycholate exchange, no gene assigned.
- L-Serine ⇌ Elaidic acid in the extracellular. L-Serine exchange, no gene assigned.
- 7-alpha,25-Dihydroxycholesterol ⇌ Estrone 3-glucosiduronic acid in the extracellular. 7-alpha,25-Dihydroxycholesterol exchange, no gene assigned.
- Nicotinamide ⇌ Estrone 3-sulfate in the extracellular. Nicotinamide exchange, no gene assigned.
- Carbon monoxide ⇌ etoh in the extracellular. Carbon monoxide exchange, no gene assigned.
- 4-Nitrophenyl sulfate ⇌ fe2 in the extracellular. 4-Nitrophenyl sulfate exchange, no gene assigned.
- Glycerol ⇌ fe3 in the extracellular. Glycerol exchange, no gene assigned.
- dCTP [mitochondrion] → fol [extracellular]. dCTP demand, no gene assigned.
- Thymine ⇌ fru in the extracellular. Thymine exchange, no gene assigned.
- tetracosapentaenoic acid, n-6 ⇌ fuc-L in the extracellular. tetracosapentaenoic acid, n-6 exchange, no gene assigned.
- Nicotinate ⇌ Glycocholate in the extracellular. Nicotinate exchange, no gene assigned.
- dATP [nucleus] → Glycochenodeoxycholate [extracellular]. DM datp(n), no gene assigned.
- Inosine ⇌ glc-D in the extracellular. Inosine exchange, no gene assigned.
- Dehydroascorbate ⇌ gln-L in the extracellular. Dehydroascorbate exchange, no gene assigned.
- L-Asparagine ⇌ glu-L in the extracellular. L-Asparagine exchange, no gene assigned.
- pentaglutamyl folate (THF) ⇌ gly in the extracellular. pentaglutamyl folate (THF) exchange, no gene assigned.
- 4-Pyridoxate ⇌ glyb in the extracellular. 4-Pyridoxate exchange, no gene assigned.
- Pyridoxal ⇌ glyc in the extracellular. Pyridoxal exchange, no gene assigned.
- Sulfate derivative of norepinephrine ⇌ Glycogen, structure 2 (glycogenin-1,6-{7[1,4-Glc], 4[1,4-Glc]}) in the extracellular. Sulfate derivative of norepinephrine exchange, no gene assigned.
- Sucrose ⇌ Glycogen, structure 4 (glycogenin-1,6-{2[1,4-Glc], [1,4-Glc]}) in the extracellular. Sucrose exchange, no gene assigned.
- Adenine ⇌ gsn in the extracellular. Adenine exchange, no gene assigned.
- stearidonic acid C18:4, n-3 ⇌ Oxidized glutathione in the extracellular. stearidonic acid exchange, no gene assigned.
- glycocholate ⇌ Reduced glutathione in the extracellular. glycocholate exchange, no gene assigned.
- Bilirubin ⇌ GTP C10H12N5O14P3 in the extracellular. Bilirubin exchange, no gene assigned.
- Antipyrene c ⇌ h2o2 in the extracellular. antipyrene exchange, no gene assigned.
- Glycine betaine ⇌ H2O in the extracellular. Glycine betaine exchange, no gene assigned.
- Creatine ⇌ ha in the extracellular. Creatine exchange, no gene assigned.
- Lactose ⇌ Hyaluronan biosynthesis, precursor 1 in the extracellular. Lactose exchange, no gene assigned.
- tetradecanoate (n-C14:0) ⇌ hco3 in the extracellular. tetradecanoate (n-C14:0) exchange, no gene assigned.
- Phosphate ⇌ Umbelliferone; 7-Hydroxy-2H-1-Benzopyran-2-one in the extracellular. Phosphate exchange, no gene assigned.
- D-Tagatose ⇌ Hexadecenoate (n-C16:1) in the extracellular. D-Tagatose exchange, no gene assigned.
- Thiocyanate ⇌ 4,17 dihydroxy estradiol in the extracellular. Thiocyanate exchange, no gene assigned.
- Melanin [cytoplasm] → hexc [extracellular]. DM melanin(c), no gene assigned.
- Spermine [cytoplasm] → his-L [extracellular]. DM sprm(c), no gene assigned.
- L-sulfolactate ⇌ Heptadecanoate C170 C17H33O2 in the extracellular. L-sulfolactate exchange, no gene assigned.
- GTP ⇌ Hydroxylated taxol in the extracellular. GTP exchange, no gene assigned.
- L-Tryptophan ⇌ I c in the extracellular. L-Tryptophan exchange, no gene assigned.
- Limonene ⇌ IDP C10H11N4O11P2 in the extracellular. Limonene exchange, no gene assigned.
- phosphatidylethanolamine (homo sapiens) ⇌ ile-L in the extracellular. phosphatidylethanolamine (homo sapiens) exchange, no gene assigned.
- Fe2+ ⇌ IMP C10H11N4O8P in the extracellular. Fe2+ exchange, no gene assigned.
- eicosatetranoic acid ⇌ Myo-Inositol in the extracellular. eicosatetranoic acid exchange, no gene assigned.
- ADPribose 2'-phosphate ⇌ ins in the extracellular. ADPribose 2'-phosphate exchange, no gene assigned.
- Phosphatidylcholine (homo sapiens) ⇌ kdn in the extracellular. Phosphatidylcholine (homo sapiens) exchange, no gene assigned.
- Acetylcholine ⇌ Keratan sulfate I, degradation product 1 in the extracellular. Acetylcholine exchange, no gene assigned.
- ATP ⇌ Keratan sulfate I in the extracellular. ATP exchange, no gene assigned.
- 5,6,7,8-Tetrahydrofolate ⇌ lac-D in the extracellular. 5,6,7,8-Tetrahydrofolate exchange, no gene assigned.
- fatty acid retinol ⇌ lac-L in the extracellular. fatty acid retinol exchange, no gene assigned.
- alpha-Tocopherol [cytoplasm] → lcts [extracellular]. alpha-Tocopherol demand, no gene assigned.
- Deoxyribose ⇌ leu-L in the extracellular. Deoxyribose exchange, no gene assigned.
- Biocytin ⇌ lgnc in the extracellular. Biocytin exchange, no gene assigned.
- Folate ⇌ Limnen c in the extracellular. Folate exchange, no gene assigned.
- Urate ⇌ Linoelaidic acid (all trans C18:2) in the extracellular. Urate exchange, no gene assigned.
- 3-mercaptolactate-cysteine disulfide ⇌ lnlc in the extracellular. 3-mercaptolactate-cysteine disulfide exchange, no gene assigned.
- L-Thyroxine ⇌ Alpha-Linolenic acid, C18:3, n-3 in the extracellular. L-Thyroxine exchange, no gene assigned.
- hydroxylated taxol ⇌ Gamma-linolenic acid in the extracellular. hydroxylated taxol exchange, no gene assigned.
- Cholesterol ⇌ Lysophosphatidylcholine (homo sapiens) in the extracellular. Cholesterol exchange, no gene assigned.
- L-Proline ⇌ lys-L in the extracellular. L-Proline exchange, no gene assigned.
- phosphatidylglycerol (homo sapiens) ⇌ man in the extracellular. phosphatidylglycerol (homo sapiens) exchange, no gene assigned.
- 4,17 dihydroxy estradiol ⇌ Melanin c in the extracellular. 4,17 dihydroxy estradiol exchange, no gene assigned.
- Butyrate (n-C4:0) ⇌ meoh in the extracellular. Butyrate (n-C4:0) exchange, no gene assigned.
- Fe3+ ⇌ mepi in the extracellular. Fe3+ exchange, no gene assigned.
- 1 acyl phosphoglycerol ⇌ 3-mercaptolactate-cysteine disulfide in the extracellular. 1 acyl phosphoglycerol exchange, no gene assigned.
- alpha-Linolenic acid, C18:3, n-3 ⇌ met-L in the extracellular. alpha-Linolenic acid exchange, no gene assigned.
- PA6 ⇌ Methylglyoxal in the extracellular. PA6 exchange, no gene assigned.
- L-Threonine ⇌ nac in the extracellular. L-Threonine exchange, no gene assigned.
- Perillyl alcohol ⇌ Nicotinamide adenine dinucleotide in the extracellular. Perillyl alcohol exchange, no gene assigned.
- octadecanoate (n-C18:0) ⇌ Nicotinamide adenine dinucleotide phosphate in the extracellular. octadecanoate (n-C18:0) exchange, no gene assigned.
- L-Aspartate ⇌ ncam in the extracellular. L-Aspartate exchange, no gene assigned.
- gamma-Tocopherol [cytoplasm] → Ammonium [extracellular]. gamma-Tocopherol demand, no gene assigned.
- Deoxyinosine ⇌ no in the extracellular. Deoxyinosine exchange, no gene assigned.
- pentadecanoate ⇌ Naphthalene in the extracellular. pentadecanoate exchange, no gene assigned.
- L-Arabinitol ⇌ Sulfate derivative of norepinephrine in the extracellular. L-Arabinitol exchange, no gene assigned.
- L-3-Amino-isobutanoate ⇌ Nervonic acid in the extracellular. L-3-Amino-isobutanoate exchange, no gene assigned.
- IDP ⇌ Superoxide anion in the extracellular. IDP exchange, no gene assigned.
- Glycine ⇌ Octadecanoate (n-C18:0) in the extracellular. Glycine exchange, no gene assigned.
- Tolbutamide c ⇌ Octadecenoate (n-C18:1) in the extracellular. tolbutamide exchange, no gene assigned.
- Hydrogen cyanide ⇌ octa in the extracellular. Hydrogen cyanide exchange, no gene assigned.
- L-Glutamate ⇌ Omeprazole c in the extracellular. L-Glutamate exchange, no gene assigned.
- cholesterol ester (from FULLR2) ⇌ Naphthalene epoxide in the extracellular. cholesterol ester (from FULLR2) exchange, no gene assigned.
- beta-Carotene ⇌ orn in the extracellular. beta-Carotene exchange, no gene assigned.
- glycogen, structure 4 (glycogenin-1,6-{2[1,4-Glc], [1,4-Glc]}) ⇌ oxa in the extracellular. glycogen, structure 4 (glycogenin-1,6-{2[1,4-Glc], [1,4-Glc]}) exchange, no gene assigned.
- Acetoacetate ⇌ 1-alkyl 2-acteylglycerol 3-phosphocholine (homo sapiens) in the extracellular. Acetoacetate exchange, no gene assigned.
- Naphthalene ⇌ Phosphatidylcholine (homo sapiens) in the extracellular. Naphthalene exchange, no gene assigned.
- L-Isoleucine ⇌ Phosphatidylethanolamine (homo sapiens) in the extracellular. L-Isoleucine exchange, no gene assigned.
- Omeprazole c ⇌ Perillyl alcohol in the extracellular. omeprazole exchange, no gene assigned.
- Succinate ⇌ Phosphatidylglycerol (homo sapiens) in the extracellular. Succinate exchange, no gene assigned.
- L-Lysine ⇌ phe-L in the extracellular. L-Lysine exchange, no gene assigned.
- Acetone ⇌ Alpha-N-Phenylacetyl-L-glutamine in the extracellular. Acetone exchange, no gene assigned.
- linoelaidic acid (all trans C18:2) ⇌ Phosphate in the extracellular. linoelaidic acid exchange, no gene assigned.
- Thiamin monophosphate ⇌ (R)-Pantothenate in the extracellular. Thiamin monophosphate exchange, no gene assigned.
- L-Valine ⇌ ppa in the extracellular. L-Valine exchange, no gene assigned.
- retinoyl glucuronide ⇌ pro-L in the extracellular. retinoyl glucuronide exchange, no gene assigned.
- lignoceric acid ⇌ Prostaglandin D2 in the extracellular. lignoceric acid exchange, no gene assigned.
- Bicarbonate ⇌ Pentadecanoate C150 C15H29O2 in the extracellular. Bicarbonate exchange, no gene assigned.
- Hexadecenoate (n-C16:1) ⇌ Pyridoxamine in the extracellular. hexadecenoate (n-C16:1) exchange, no gene assigned.
- R total ⇌ pydx in the extracellular. R total exchange, no gene assigned.
- omega hydroxy hexadecanoate (n-C16:0) ⇌ Pyridoxine in the extracellular. omega hydroxy hexadecanoate (n-C16:0) exchange, no gene assigned.
- 1-alkyl 2-lysoglycerol 3-phosphocholine ⇌ pyr in the extracellular. 1-alkyl 2-lysoglycerol 3-phosphocholine exchange, no gene assigned.
- 1-Methylnicotinamide ⇌ Fatty acid retinol in the extracellular. 1-Methylnicotinamide exchange, no gene assigned.
- D-Ribose ⇌ retn in the extracellular. D-Ribose exchange, no gene assigned.
- cervonic acid, C22:6 n-3 ⇌ Retinoyl glucuronide in the extracellular. nC22:6 exchange, no gene assigned.
- nervonic acid ⇌ rib-D in the extracellular. nervonic acid exchange, no gene assigned.
- Guanosine ⇌ PA6 in the extracellular. Guanosine exchange, no gene assigned.
- Dopamine 3-O-sulfate ⇌ De-Fuc form of PA6 in the extracellular. Dopamine 3-O-sulfate exchange, no gene assigned.
- CMP ⇌ ser-L in the extracellular. CMP exchange, no gene assigned.
- Hydrogen peroxide ⇌ sl-L in the extracellular. Hydrogen peroxide exchange, no gene assigned.
- omega hydroxy tetradecanoate (n-C14:0) ⇌ so4 in the extracellular. omega hydroxy tetradecanoate (n-C14:0) exchange, no gene assigned.
- Acetaldehyde ⇌ Sphingosylphosphorylcholine (homo sapiens) in the extracellular. Acetaldehyde exchange, no gene assigned.
- adrenic acid ⇌ Sphingosine 1-phosphate in the extracellular. adrenic acid exchange, no gene assigned.
- L-Methionine ⇌ sprm in the extracellular. L-Methionine exchange, no gene assigned.
- Propionate (n-C3:0) ⇌ srtn in the extracellular. Propionate exchange, no gene assigned.
- Iodide ⇌ Starch, structure 1 (1,6-{7[1,4-Glc], 4[1,4-Glc]}) in the extracellular. Iodide exchange, no gene assigned.
- aflatoxin B1 ⇌ Starch, structure 2 (1,6-{2[1,4-Glc], [1,4-Glc]}) in the extracellular. aflatoxin B1 exchange, no gene assigned.
- 7,8-Dihydrofolate ⇌ Stearidonic acid C18:4, n-3 in the extracellular. 7,8-Dihydrofolate exchange, no gene assigned.
- tetracosahexaenoic acid, n-3 ⇌ succ in the extracellular. tetracosahexaenoic acid, n-3 exchange, no gene assigned.
- (E)-carveol ⇌ Sucrose C12H22O11 in the extracellular. (E)-carveol exchange, no gene assigned.
- cholesterol ester ⇌ Triacylglycerol (homo sapiens) in the extracellular. cholesterol ester exchange, no gene assigned.
- 4 hydroxy debrisoquine ⇌ tagat-D in the extracellular. 4 hydroxy debrisoquine exchange, no gene assigned.
- Methylglyoxal ⇌ taur in the extracellular. Methylglyoxal exchange, no gene assigned.
- L-Ascorbate ⇌ Paclitaxel in the extracellular. L-Ascorbate exchange, no gene assigned.
- tetracosapentaenoic acid, n-3 ⇌ Taurocholic acid C26H45NO7S in the extracellular. tetracosapentaenoic acid, n-3 exchange, no gene assigned.
- Pyruvate ⇌ Thiocyanate in the extracellular. Pyruvate exchange, no gene assigned.
- octanoate (n-C8:0) ⇌ Taurochenodeoxycholate in the extracellular. octanoate (n-C8:0) exchange, no gene assigned.
- Arachidic acid ⇌ Tetracosahexaenoic acid, n-3 in the extracellular. Arachidic acid exchange, no gene assigned.
- Ornithine ⇌ Tetracosapentaenoic acid, n-3 in the extracellular. Ornithine exchange, no gene assigned.
- Taurine ⇌ Tetracosapentaenoic acid, n-6 in the extracellular. Taurine exchange, no gene assigned.
- Uracil ⇌ Tetracosatetraenoic acid n-6 in the extracellular. Uracil exchange, no gene assigned.
- gamma-Tocopherol ⇌ thf in the extracellular. gamma-Tocopherol exchange, no gene assigned.
- L-Tyrosine ⇌ thm in the extracellular. L-Tyrosine exchange, no gene assigned.
- elaidic acid ⇌ Thiamin monophosphate in the extracellular. elaidic acid exchange, no gene assigned.
- 5-Methyltetrahydrofolate ⇌ Thiamin triphosphate C12H16N4O10P3S in the extracellular. 5-Methyltetrahydrofolate exchange, no gene assigned.
- Triiodothyronine sulfate ⇌ thr-L in the extracellular. Triiodothyronine sulfate exchange, no gene assigned.
- 7-alpha,24(S)-Dihydroxycholesterol ⇌ thym in the extracellular. 7-alpha,24(S)-Dihydroxycholesterol exchange, no gene assigned.
- Nicotinamide adenine dinucleotide ⇌ thyox-L in the extracellular. Nicotinamide adenine dinucleotide exchange, no gene assigned.
- H2O ⇌ Timnodonic acid C20:5, n-3 in the extracellular. H2O exchange, no gene assigned.
- D-Alanine ⇌ Tolbutamide c in the extracellular. D-Alanine exchange, no gene assigned.
- Oxidized glutathione ⇌ Triiodothyronine sulfate in the extracellular. Oxidized glutathione exchange, no gene assigned.
- dATP [mitochondrion] → trp-L [extracellular]. dATP demand, no gene assigned.
- L-Fucose ⇌ tsul in the extracellular. L-Fucose exchange, no gene assigned.
- dGTP [mitochondrion] → Tetradecanoate (n-C14:0) [extracellular]. DM dgtp(m), no gene assigned.
- Oxalate ⇌ Tyramine O-sulfate in the extracellular. Oxalate exchange, no gene assigned.
- hyaluronan ⇌ tyr-L in the extracellular. hyaluronan exchange, no gene assigned.
- IMP ⇌ ura in the extracellular. IMP exchange, no gene assigned.
- Prostaglandin D2 ⇌ Urate C5H4N4O3 in the extracellular. Prostaglandin D2 exchange, no gene assigned.
- L-Alanine ⇌ Urea CH4N2O in the extracellular. L-Alanine exchange, no gene assigned.
- Sulfate ⇌ uri in the extracellular. Sulfate exchange, no gene assigned.
- (R)-Pantothenate ⇌ UTP C9H11N2O15P3 in the extracellular. (R)-Pantothenate exchange, no gene assigned.
- 8,9 epxoy aflatoxin B1 ⇌ vacc in the extracellular. 8,9 epxoy aflatoxin B1 exchange, no gene assigned.
- Tyramine O-sulfate ⇌ val-L in the extracellular. Tyramine O-sulfate exchange, no gene assigned.
- hydroxy coumarin ⇌ Calciol; (+)-Vitamin D3 in the extracellular. hydroxy coumarin exchange, no gene assigned.
- ADPribose ⇌ Omega hydroxy hexadecanoate (n-C16:0) in the extracellular. ADPribose exchange, no gene assigned.
- R total 2 position ⇌ Omega hydroxy tetradecanoate (n-C14:0) in the extracellular. R total 2 position exchange, no gene assigned.
- 3,4-Dihydroxyphenylethyleneglycol ⇌ Cholesterol ester (from FULLR2) in the extracellular. 3,4-Dihydroxyphenylethyleneglycol exchange, no gene assigned.
- 5-Formyltetrahydrofolate ⇌ Cholesterol ester in the extracellular. 5-Formyltetrahydrofolate exchange, no gene assigned.
- alpha-Tocopherol ⇌ 7-alpha,24(S)-Dihydroxycholesterol in the extracellular. alpha-Tocopherol exchange, no gene assigned.
- timnodonic acid C20:5, n-3 ⇌ 7-alpha,25-Dihydroxycholesterol in the extracellular. timnodonic acid exchange, no gene assigned.
- L-Histidine ⇌ 7-alpha,27-Dihydroxycholesterol in the extracellular. L-Histidine exchange, no gene assigned.
- Thiamin triphosphate ⇌ yvite in the extracellular. Thiamin triphosphate exchange, no gene assigned.
- Ebastine c ⇌ yvite in the extracellular. ebastine exchange, no gene assigned.